Organism: Homo sapiens

Transport:
L-Amino acid: Cytosol => Extracellular Space; Sodium: Cytosol => Extracellular Space; transporter in Cell Membrane

Subunits:
Y+L amino acid transporter 1 (SLC7A7, UniProt Q9UM01). Involved in the sodium-independent uptake of dibasic amino acids and sodium-dependent uptake of some neutral amino acids. Requires co-expression with SLC3A2/4F2hc to mediate the uptake of arginine, leucine and glutamine. Plays a role in nitric oxide synthesis in human umbilical vein endothelial cells (HUVECs) via transport of L-arginine. Involved in the transport of L- arginine in monocytes
4F2 cell-surface antigen heavy chain (SLC3A2, UniProt P08195). Required for the function of light chain amino-acid transporters. Involved in sodium-independent, high-affinity transport of large neutral amino acids such as phenylalanine, tyrosine, leucine, arginine and tryptophan. Involved in guiding and targeting of LAT1 and LAT2 to the plasma membrane. When associated with SLC7A6 or SLC7A7 acts as an arginine/glutamine exchanger, following an antiport mechanism for amino acid transport, influencing arginine release in exchange for extracellular amino acids. Plays a role in nitric oxide synthesis in human umbilical vein endothelial cells (HUVECs) via transport of L-arginine. Required for normal and neoplastic cell growth. When associated with SLC7A5/LAT1, is also involved in the transport of L-DOPA across the blood-brain barrier, and that of thyroid hormones triiodothyronine (T3) and thyroxine (T4) across the cell membrane in tissues such as placenta. Involved in the uptake of methylmercury (MeHg) when administered as the L-cysteine or D,L-homocysteine complexes, and hence plays a role in metal ion homeostasis and toxicity. When associated with SLC7A5 or SLC7A8, involved in the cellular activity of small molecular weight nitrosothiols, via the stereoselective transport of L- nitrosocysteine (L-CNSO) across the transmembrane. Together with ICAM1, regulates the transport activity LAT2 in polarized intestinal cells, by generating and delivering intracellular signals. When associated with SLC7A5, plays an important role in transporting L-leucine from the circulating blood to the retina across the inner blood-retinal barrier

Enzyme or complex: SLC3A2/4F2hc Y+L amino acid transporter 1